3,4-dichlorobenzoate degradation (MetaCyc pathway; reactions matched in BKMS-react)

- protocatechuate 4,5-dioxygenase (EC 1.13.11.8): 5-chloroprotocatechuate + dioxygen = 6-chloro-2-hydroxy-4-carboxymuconate-6-semialdehyde + H+
   note: natural substrates
   ids: MetaCyc RXN-10425
-  (EC 1.14.12): 3,4-dichlorobenzoate + dioxygen + reduced two electron carrier = 3,4-dichlorobenzoate-cis-4,5-diol + oxidized electron carrier
   note: natural substrates, generic
   ids: MetaCyc RXN-10427
- no enzyme assigned: 6-chloro-2-hydroxy-4-carboxymuconate-6-semialdehyde = H+ + 2-pyrone-4,6-dicarboxylate + chloride
   note: natural substrates
   ids: MetaCyc RXN-10426
- no enzyme assigned: 3,4-dichlorobenzoate-cis-4,5-diol = H+ + 5-chloroprotocatechuate + chloride
   note: natural substrates
   ids: MetaCyc RXN-10428
Gene names in square brackets are Swiss-Prot proteins with that EC number.